A pathway curated in 143 organisms.

Sub-pathway: precorrin-2 from uroporphyrinogen III
Step 1 of 1:
- Siroheme synthase (EC 2.1.1.107, 1.3.1.76, 4.99.1.4), 116 proteins: uroporphyrinogen III + 2 S-adenosyl-L-methionine = precorrin-2 + 2 S-adenosyl-L-homocysteine + H(+); precorrin-2 + NAD(+) = sirohydrochlorin + NADH + 2 H(+); siroheme + 2 H(+) = sirohydrochlorin + Fe(2+)
- Siroheme synthase 1 (EC 2.1.1.107, 1.3.1.76, 4.99.1.4), 12 proteins: uroporphyrinogen III + 2 S-adenosyl-L-methionine = precorrin-2 + 2 S-adenosyl-L-homocysteine + H(+); precorrin-2 + NAD(+) = sirohydrochlorin + NADH + 2 H(+); siroheme + 2 H(+) = sirohydrochlorin + Fe(2+)
- Siroheme synthase 2 (EC 2.1.1.107, 1.3.1.76, 4.99.1.4), 12 proteins: uroporphyrinogen III + 2 S-adenosyl-L-methionine = precorrin-2 + 2 S-adenosyl-L-homocysteine + H(+); precorrin-2 + NAD(+) = sirohydrochlorin + NADH + 2 H(+); siroheme + 2 H(+) = sirohydrochlorin + Fe(2+)
- Uroporphyrinogen-III C-methyltransferase (EC 2.1.1.107), 9 proteins: uroporphyrinogen III + 2 S-adenosyl-L-methionine = precorrin-2 + 2 S-adenosyl-L-homocysteine + H(+)
- Siroheme synthase 3 (EC 2.1.1.107, 1.3.1.76, 4.99.1.4), 1 protein: uroporphyrinogen III + 2 S-adenosyl-L-methionine = precorrin-2 + 2 S-adenosyl-L-homocysteine + H(+); precorrin-2 + NAD(+) = sirohydrochlorin + NADH + 2 H(+); siroheme + 2 H(+) = sirohydrochlorin + Fe(2+)
- Porphyrin biosynthesis protein HemD (EC 2.1.1.107, 4.2.1.75), 1 protein: uroporphyrinogen III + 2 S-adenosyl-L-methionine = precorrin-2 + 2 S-adenosyl-L-homocysteine + H(+); hydroxymethylbilane = uroporphyrinogen III + H2O
- S-adenosyl-L-methionine-dependent uroporphyrinogen III methyltransferase (EC 2.1.1.107), 1 protein: uroporphyrinogen III + 2 S-adenosyl-L-methionine = precorrin-2 + 2 S-adenosyl-L-homocysteine + H(+)
- S-adenosyl-L-methionine-dependent uroporphyrinogen III methyltransferase, chloroplastic (EC 2.1.1.107), 1 protein: uroporphyrinogen III + 2 S-adenosyl-L-methionine = precorrin-2 + 2 S-adenosyl-L-homocysteine + H(+)

Sub-pathway: sirohydrochlorin from precorrin-2
Step 1 of 1:
- Siroheme synthase (EC 2.1.1.107, 1.3.1.76, 4.99.1.4), 116 proteins: uroporphyrinogen III + 2 S-adenosyl-L-methionine = precorrin-2 + 2 S-adenosyl-L-homocysteine + H(+); precorrin-2 + NAD(+) = sirohydrochlorin + NADH + 2 H(+); siroheme + 2 H(+) = sirohydrochlorin + Fe(2+)
- Siroheme synthase 1 (EC 2.1.1.107, 1.3.1.76, 4.99.1.4), 12 proteins: uroporphyrinogen III + 2 S-adenosyl-L-methionine = precorrin-2 + 2 S-adenosyl-L-homocysteine + H(+); precorrin-2 + NAD(+) = sirohydrochlorin + NADH + 2 H(+); siroheme + 2 H(+) = sirohydrochlorin + Fe(2+)
- Siroheme synthase 2 (EC 2.1.1.107, 1.3.1.76, 4.99.1.4), 12 proteins: uroporphyrinogen III + 2 S-adenosyl-L-methionine = precorrin-2 + 2 S-adenosyl-L-homocysteine + H(+); precorrin-2 + NAD(+) = sirohydrochlorin + NADH + 2 H(+); siroheme + 2 H(+) = sirohydrochlorin + Fe(2+)
- Precorrin-2 dehydrogenase (EC 1.3.1.76), 3 proteins: precorrin-2 + NAD(+) = sirohydrochlorin + NADH + 2 H(+)
- Siroheme synthase 3 (EC 2.1.1.107, 1.3.1.76, 4.99.1.4), 1 protein: uroporphyrinogen III + 2 S-adenosyl-L-methionine = precorrin-2 + 2 S-adenosyl-L-homocysteine + H(+); precorrin-2 + NAD(+) = sirohydrochlorin + NADH + 2 H(+); siroheme + 2 H(+) = sirohydrochlorin + Fe(2+)
- Probable multifunctional siroheme biosynthesis protein HemA (EC 1.2.1.70, 1.3.1.76, 4.99.1.4), 1 protein: (S)-4-amino-5-oxopentanoate + tRNA(Glu) + NADP(+) = L-glutamyl-tRNA(Glu) + NADPH + H(+); precorrin-2 + NAD(+) = sirohydrochlorin + NADH + 2 H(+); siroheme + 2 H(+) = sirohydrochlorin + Fe(2+)
- Siroheme biosynthesis protein met8 (EC 1.3.1.76, 4.99.1.4), 1 protein: precorrin-2 + NAD(+) = sirohydrochlorin + NADH + 2 H(+); siroheme + 2 H(+) = sirohydrochlorin + Fe(2+)
- Siroheme biosynthesis protein MET8 (EC 1.3.1.76, 4.99.1.4), 1 protein: precorrin-2 + NAD(+) = sirohydrochlorin + NADH + 2 H(+); siroheme + 2 H(+) = sirohydrochlorin + Fe(2+)
- Putative precorrin-2 dehydrogenase (EC 1.3.1.76), 1 protein: precorrin-2 + NAD(+) = sirohydrochlorin + NADH + 2 H(+)

Sub-pathway: siroheme from sirohydrochlorin
Step 1 of 1:
- Siroheme synthase (EC 2.1.1.107, 1.3.1.76, 4.99.1.4), 116 proteins: uroporphyrinogen III + 2 S-adenosyl-L-methionine = precorrin-2 + 2 S-adenosyl-L-homocysteine + H(+); precorrin-2 + NAD(+) = sirohydrochlorin + NADH + 2 H(+); siroheme + 2 H(+) = sirohydrochlorin + Fe(2+)
- Siroheme synthase 1 (EC 2.1.1.107, 1.3.1.76, 4.99.1.4), 12 proteins: uroporphyrinogen III + 2 S-adenosyl-L-methionine = precorrin-2 + 2 S-adenosyl-L-homocysteine + H(+); precorrin-2 + NAD(+) = sirohydrochlorin + NADH + 2 H(+); siroheme + 2 H(+) = sirohydrochlorin + Fe(2+)
- Siroheme synthase 2 (EC 2.1.1.107, 1.3.1.76, 4.99.1.4), 12 proteins: uroporphyrinogen III + 2 S-adenosyl-L-methionine = precorrin-2 + 2 S-adenosyl-L-homocysteine + H(+); precorrin-2 + NAD(+) = sirohydrochlorin + NADH + 2 H(+); siroheme + 2 H(+) = sirohydrochlorin + Fe(2+)
- Sirohydrochlorin ferrochelatase (EC 4.99.1.4), 2 proteins: siroheme + 2 H(+) = sirohydrochlorin + Fe(2+)
- Sirohydrochlorin cobaltochelatase CbiKC (EC 4.99.1.3, 4.99.1.4), 1 protein: Co-sirohydrochlorin + 2 H(+) = sirohydrochlorin + Co(2+); siroheme + 2 H(+) = sirohydrochlorin + Fe(2+)
- Siroheme synthase 3 (EC 2.1.1.107, 1.3.1.76, 4.99.1.4), 1 protein: uroporphyrinogen III + 2 S-adenosyl-L-methionine = precorrin-2 + 2 S-adenosyl-L-homocysteine + H(+); precorrin-2 + NAD(+) = sirohydrochlorin + NADH + 2 H(+); siroheme + 2 H(+) = sirohydrochlorin + Fe(2+)
- Probable multifunctional siroheme biosynthesis protein HemA (EC 1.2.1.70, 1.3.1.76, 4.99.1.4), 1 protein: (S)-4-amino-5-oxopentanoate + tRNA(Glu) + NADP(+) = L-glutamyl-tRNA(Glu) + NADPH + H(+); precorrin-2 + NAD(+) = sirohydrochlorin + NADH + 2 H(+); siroheme + 2 H(+) = sirohydrochlorin + Fe(2+)
- Siroheme biosynthesis protein met8 (EC 1.3.1.76, 4.99.1.4), 1 protein: precorrin-2 + NAD(+) = sirohydrochlorin + NADH + 2 H(+); siroheme + 2 H(+) = sirohydrochlorin + Fe(2+)
- Siroheme biosynthesis protein MET8 (EC 1.3.1.76, 4.99.1.4), 1 protein: precorrin-2 + NAD(+) = sirohydrochlorin + NADH + 2 H(+); siroheme + 2 H(+) = sirohydrochlorin + Fe(2+)
- Sirohydrochlorin ferrochelatase, chloroplastic (EC 4.99.1.4), 1 protein: siroheme + 2 H(+) = sirohydrochlorin + Fe(2+)

Pathway: siroheme biosynthesis (porphyrin-containing compound metabolism).
